iBWG_1329: Intracellular demand
Organism: Escherichia coli BW2952
7 reactions.

Boundary reactions, cytosol, leaves the system: P-Cresol; 5'-deoxyribose; Aminoacetaldehyde; S-Adenosyl-4-methylthio-2-oxobutanoate; (2R,4S)-2-methyl-2,3,3,4-tetrahydroxytetrahydrofuran; Oxamate.
Boundary reactions, periplasm, leaves the system: 2 3 2'3' Tetrakis beta hydroxymyristoyl D glucosaminyl 1 6 beta D glucosamine 1 4' bisphosphate.